Eed (MGI:MGI:95286)
Organism: Mus musculus
Type: Gene Ontology causal activity model

Annotated activities:
- Eed has chromatin binding; input Hoxa1 [direct assay: PMID 16687444]
- Eed has chromatin binding [direct assay: PMID 24105743]
- Eed has enzyme activator activity; input Ezh2; occurs in epiblast cell [mutant phenotype: PMID 15916951]
- Eed has enzyme activator activity; input Ezh2 [mutant phenotype, sequence orthology: GO_REF:0000008, PMID 17997413]
- Eed acts causally upstream of or within negative regulation of transcription by RNA polymerase II [genetic interaction: PMID 17107999]
- Eed acts causally upstream of or within regulation of adaxial/abaxial pattern formation [genetic interaction: PMID 17107999]
- Eed acts causally upstream of or within negative regulation of transcription by RNA polymerase II (primary input Kras) [mutant phenotype: PMID 24105743]
- Eed acts causally upstream of or within cellular response to leukemia inhibitory factor [expression pattern: PMID 20439489]
- Eed acts causally upstream of or within genomic imprinting [mutant phenotype: PMID 12627233]
- Eed has obsolete methylated histone binding [direct assay: PMID 17107999]
- Eed has protein binding; input Yy1 [physical interaction: PMID 17107999]
- Eed has protein binding; input Hdac1 [physical interaction: PMID 12900441]
- Eed has protein binding; input Tgs1 [physical interaction: PMID 12943661]
- Eed has protein binding; input Yy2 [physical interaction: PMID 21530438]
- Eed has protein binding; input Zfp42 [physical interaction: PMID 21530438]
- Eed has protein binding; input Ezh1 [physical interaction: PMID 9584197]
- Eed has protein binding; input Ezh2 [physical interaction: PMID 17997413]
Other statements:
- Eed (located in nucleus (part of somite)) [direct assay: PMID 17107999]
- Eed (located in nucleus) [direct assay: PMID 9584197]
- Eed (located in pronucleus) [direct assay: PMID 12900441]
- Eed (located in sex chromatin) [direct assay: PMID 15525528]
- Eed (part of ESC/E(Z) complex (part of testis)) [direct assay: PMID 31451685]
- Eed (part of ESC/E(Z) complex) [sequence orthology: GO_REF:0000008]